OFD1: innate immunity interactions
Curated in InnateDB. Organism: Homo sapiens.

- OFD1 interacts with PLK1 (physical association). coimmunoprecipitation, epithelial cell, embryonic kidney cell line, PMID 21988832; affinity chromatography technology, PMID 21988832